Caption: Down-regulation of nucleotide metabolism by QsmR. The levels of intermediates of nucleotide metabolism were plotted on pathway maps. The x and y axes refer to two different incubation times and show metabolite concentrations (in pmol per 109 cells), respectively. Red, blue, and black lines indicate wild-type BGR1, the tofI mutant BGS2, and the qsmR mutant BGS9, respectively. Blunt arrows in red indicate QsmR-mediated repression of target genes. Each value is an average of data from at least three independent experiments, and statistical analyses of the data are presented in .
Paper: Bacterial quorum sensing and metabolic slowing in a cooperative population. Jae Hyung An, et al. Proc Natl Acad Sci U S A. 2014 Oct 14;111(41):14912-14917. PMC4205598, Fig. 4
Pathway figure: Down-regulation of nucleotide metabolism by QsmR
